# Phosphatidylinositol 4-kinase, catalytic, beta polypeptide (gene PIK4CB, UniProt Q9UBF8, HMDBP03308, locus 1q21)

Organism: Homo sapiens
Type: enzyme
EC: 2.7.1.67
Location: Cytoplasm
Domains: PI3_PI4_kinase (PF00454)

## Associated metabolites
Adenosine triphosphate; ADP

## Gene Ontology
Function: catalytic activity; transferase activity, transferring phosphorus-containing groups; phosphotransferase activity, alcohol group as acceptor; transferase activity